Curated chemical-gene interactions, Comparative Toxicogenomics Database
Organism: Rattus

Interactions in context:
- the compound inhibits the reaction [Thiazolidinediones results in increased expression of UCP2 mRNA] (PMID 12588051)

Compound: 2-(2-amino-3-methoxyphenyl)-4H-1-benzopyran-4-one (MeSH C093973)
